MNXR170141: reaction in the MetaNetX namespace

Reaction: ursodeoxycholoyl-CoA + lithocholate = ursodeoxycholate + lithocholoyl-CoA
Mass and charge balanced.
Compounds:
- ursodeoxycholoyl-CoA (MNXM722419; chebi:137679), C45H70N7O19P3S, charge -4, SMILES C[C@H](CCC(=O)SCCNC(=O)CCNC(=O)[C@H](O)C(C)(C)COP(=O)([O-])OP(=O)([O-])OC[C@H]1O[C@@H](N2C=NC3=C2N=CN=C3N)[C@H](O)[C@@H]1OP(=O)([O-])[O-])[C@H]1CC[C@H]2[C@@H]3[C@@H](O)C[C@@H]4C[C@H](O)CC[C@]4(C)[C@H]3CC[C@]12C
- lithocholate (MNXM741060; chebi:29744), C24H39O3, charge -1, SMILES C[C@H](CCC(=O)[O-])[C@H]1CC[C@H]2[C@@H]3CC[C@@H]4C[C@H](O)CC[C@]4(C)[C@H]3CC[C@]12C
- ursodeoxycholate (MNXM728837; chebi:78604), C24H39O4, charge -1, SMILES C[C@H](CCC(=O)[O-])[C@H]1CC[C@H]2[C@@H]3[C@@H](O)C[C@@H]4C[C@H](O)CC[C@]4(C)[C@H]3CC[C@]12C
- lithocholoyl-CoA (MNXM729839; chebi:87438), C45H70N7O18P3S, charge -4, SMILES C[C@H](CCC(=O)SCCNC(=O)CCNC(=O)[C@H](O)C(C)(C)COP(=O)([O-])OP(=O)([O-])OC[C@H]1O[C@@H](N2C=NC3=C2N=CN=C3N)[C@H](O)[C@@H]1OP(=O)([O-])[O-])[C@H]1CC[C@H]2[C@@H]3CC[C@@H]4C[C@H](O)CC[C@]4(C)[C@H]3CC[C@]12C

The same reaction in each source database:
- Rhea 53800: ursodeoxycholate + lithocholoyl-CoA = ursodeoxycholoyl-CoA + lithocholate
